Organism: Saccharomyces cerevisiae S288C

Components:
- TFC1 (Transcription factor tau 95 kDa subunit, UniProt P32367)
- TFC4 (Transcription factor tau 131 kDa subunit, UniProt P33339)
- TFC3 (Transcription factor tau 138 kDa subunit, UniProt P34111)
- TFC6 (Transcription factor tau 91 kDa subunit, UniProt Q06339)
- TFC8 (Transcription factor tau 60 kDa subunit, UniProt Q12308)
- TFC7 (Transcription factor tau 55 kDa subunit, UniProt Q12415)

PDB structures: 6yj6, 2J04
EMDB maps: EMD-10817
Evidence: physical interaction evidence used in manual assertion (ECO:0000353); intact:EBI-819961
References: PMID 30053100, PMID 32999288, PMID 9418847, PMID 26060179

Complex: General transcription factor TFIIIC complex
Complex Portal accession: CPX-1656
Also called: TFIIIC complex

Transcription factor required for Pol III transcription complex assembly. Mediates tRNA and 5S RNA gene activation by binding to intragenic promoter elements. Assembles the initiation complex TFIIIB-TFIIIC-tDNA upstream of the transcription start site, which is sufficient for RNA polymerase III (CPX-2660) recruitment and function.

Properties: The six subunits are divided into two DNA-binding subcomplexes (tauA and tauB) which each bind to its respective, highly conserved promoter sequence, the A box and B box.

Gene Ontology: RNA polymerase III general transcription initiation factor activity (GO:0000995); RNA polymerase III transcription regulatory region sequence-specific DNA binding (GO:0001016); transcription initiation at RNA polymerase III promoter (GO:0006384); nucleus (GO:0005634); transcription factor TFIIIC complex (GO:0000127)